One subsystem of iCW773R, a genome-scale metabolic model of Corynebacterium glutamicum ATCC 13032: 1 reaction and 1 gene.
The model file names no subsystems; reactions are grouped by the subsystem or pathway that their identifiers have in BiGG, VMH, KEGG or MetaCyc, so a group may be only a fragment of its pathway.

1. HCO3 equilibration reaction, EC 4.2.1.1
   CO2 + H2O <=> H+ + Bicarbonate  (cytosol)
   Genes: CGL_RS13315

Subsystem: Butanoate metabolism